Implication of certain diets in neuroprotection via modulation of the function of PPARs, PTEN, AKT, and presenilin
Diets involved in PPAR and PI3K/AKT/PTEN pathway may contribute to neuroprotection in a traumatic brain injury. Yasuko Kitagishi, et al. Alzheimers Res Ther. 2013;5(5):42-42. PMC3978568, F3

Implication of certain diets in neuroprotection via modulation of the function of PPARs, PTEN, AKT, and presenilin. AD, Alzheimer’s disease; DHA, docosahexaenoic acid; EPA, eicosapentaenoic acid; PPAR, peroxisome proliferator-activated receptor; PTEN, phosphatase and tensin homologue deleted on chromosome 10.

Text mining of the figure suggests these Mus musculus genes: Vit, Pten, Ad
